CAS5 regulon (part 1 of 4)
Candida albicans SC5314, YEASTRACT+

Systematic name: C4_01190W_A
Product: Cas5p
Targets: 5324 genes: 592 with DNA binding evidence, 5324 with expression evidence, 592 with both
Sign: positive means that the factor raises the gene's expression

ChIP-seq (direct evidence; PMID 28894103). Strain SC5314. Condition: YPD 30.C. Genes negatively regulated (1):
ADE5,7

ChIP (direct evidence; PMID 33168610). Strain SN250. Condition: YPD 30.C with 50 ng/ml of caspofungin for 5 min. Genes bound (2):
ALS1, ECM331

ChIP-seq (direct evidence; PMID 33168610). Strain SN250. Condition: 250 ng/mL caspofungin for 2h at 30.C. Genes bound (2):
ALS1, ECM331

ChIP-seq (direct evidence; PMID 28894103). Strain SC5314. Condition: YPD growth, 30.C + 125 ng/ml of caspofungin. Genes positively regulated (256):
AAF1, ADH1, ADH2, ADH5, ALS1, ALS3, ARE2, ASR3, AXL2, BMT4, BMT6, BRG1, BUD14, C1_00020C_A, C1_00030C_A, C1_00270W_A, GAC1, C1_01710W_A, C1_02370C_A, C1_02380C_A, C1_03460C_A, IFD1, C1_04470C_A, C1_04590W_A, C1_05200C_A,
C1_08350C_A, MNN47, C1_09610W_A, C1_09650W_A, C1_11080W_A, C1_11250W_A, C1_11260C_A, C1_11270W_A, C1_11720W_A, C1_11730W_A, CWP419, SMF13, C2_00090W_A, C2_01750C_A, ERI1, C2_02910W_A, C2_02920W_A, C2_06320W_A, CIS302, C2_06570C_A, C2_07420W_A, C2_07760W_A, C2_07770C_A, C2_08100W_A, C2_08950W_A,
C2_08960C_A, C2_10160W_A, C3_00010C_A, C3_00030C_A, YSY6, C3_06860C_A, IML3, C3_07540C_A, C4_00070C_A, C4_00080C_A, C4_00840W_A, C4_00860C_A, C4_02720C_A, C4_03080W_A, C4_03370C_A, C4_03960W_A, C4_03990C_A, C4_04190C_A, C4_04200C_A, C4_04560C_A, C4_05730W_A, C4_05810W_A, C4_05900C_A, NUM11, C4_07200C_A,
C4_07260W_A, C5_00380W_A, C5_00390C_A, C5_03950W_A, C5_04150C_A, C5_05060C_A, C5_05440C_A, C5_05460C_A, C6_00290W_A, C6_00800C_A, C6_02190C_A, C6_02210W_A, C6_02330W_A, C6_02480W_A, C6_02490C_A, C6_03260W_A, C6_03990C_A, C6_04420W_A, C6_04650W_A, C7_00120W_A, C7_00350C_A, C7_00420C_A, C7_00430W_A, C7_01100C_A, C7_01390W_A,
C7_01940C_A, CAR1, CAR2, CCN1, CDC11, CDC19, CHT1, CHT3, CLB4, CPH2, CRH11, CRZ2, CR_00290W_A, CR_00350W_A, CR_01440C_A, CR_02300C_A, CR_03470W_A, CR_06380C_A, CR_06550C_A, CR_07160C_A, CR_07480W_A, CR_07850W_A, CR_09460C_A, CR_09530C_A, CSH1,
CSP37, CTM1, CTR1, CZF1, DAG7, DAK2, DDR48, DES1, DFI1, DPM1, DPP2, ECM331, EFG1, ENO1, ERO1, EXO1, FBA1, FCR1, FGR41, FGR6-1, FGR6-10, FGR6-3, FGR6-4, FLC1, GAC2,
GIN4, GIT1, GIT3, GLK1, GPH1, GPM1, GPM2, GRP2, GSC1, GSY1, HAC1, HCM1, HEM13, HGT7, HHF1, HHF22, HHT21, HOS3, HSL1, HSP12, HSP70, HXK2, KAR2, KIS1, KRE1,
KRE9, LTE1, MAF1, MCD1, MIG1, MNN1, MNN15, MSH6, MUM2, NDT80, NRG1, PCL1, PCL2, PDC11, PFK1, PFK2, PGA13, PGA23, PGA38, PGA52, PGA54, PGA6, PGA62, PGI1, PGK1,
PHO112, PHO113, PHO84, PHO89, PHR2, PLB3, PMI1, PMT1, PMT2, PMT4, PNG2, POL93, PRC2, PST3, QDR1, RBE1, RCT1, RFC52, RHR2, RIM15, RIM8, RNR22, ROA1, RTA2, RTA3,
RTA4, SCS7, SCW11, SEC18, SEC23, SEC24, SEC61, SHA3, SMF12, SOD3, SRB1, STF2, STP4, SUN41, SUR2, SWE1, TDH3, TIM12, TOS1, TPI1, TRY6, TYE7, UTR2, VTC4, WSC1,
WSC2, WSC4, YHB1, YOX1, YVC1, ZDS1

ChIP-seq (direct evidence; PMID 28894103). Strain SC5314. Condition: YPD growth, 30.C + 125 ng/ml of caspofungin. Genes negatively regulated (336):
AAT1, ADE1, ADE13, ADE17, ADE2, ADE4, ADE5,7, ADE6, ADE8, AIP2, ALD5, ARC40, ARO3, ARX1, ASN1, BAT22, BMS1, C1_00370W_A, C1_00700W_A, C1_01950C_A, C1_02090C_A, C1_02450C_A, C1_02650W_A, C1_02770W_A, C1_03620C_A,
C1_03790C_A, C1_03830C_A, C1_04360C_A, C1_05180C_A, C1_05220C_A, QCR10, C1_06540C_A, C1_06640C_A, C1_06840C_A, C1_06870C_A, C1_06910C_A, C1_07060C_A, C1_07160C_A, C1_07560W_A, C1_07630W_A, C1_07790C_A, C1_07960W_A, C1_08820C_A, C1_09020W_A, C1_09500W_A, C1_10250C_A, C1_10620W_A, C1_11000C_A, C1_11410C_A, C1_11760C_A,
C1_12280C_A, C1_12400C_A, C1_12800W_A, C1_12910W_A, C1_13810W_A, C1_14160W_A, C2_01060C_A, C2_01260W_A, RPN9, C2_01570W_A, C2_01720C_A, C2_02300W_A, C2_02310W_A, C2_02540W_A, C2_02700C_A, C2_03210W_A, C2_03950W_A, C2_04080W_A, C2_04450W_A, C2_05160C_A, C2_05400W_A, C2_05750W_A, C2_05840W_A, C2_06660W_A, C2_06790W_A,
C2_06850W_A, C2_08840W_A, C2_08850C_A, C2_09420W_A, C2_09660W_A, C2_09830C_A, C2_10790C_A, C2_10810W_A, C3_01430W_A, C3_01440C_A, C3_01560W_A, C3_01680C_A, C3_02200W_A, C3_02350W_A, C3_02840W_A, C3_02850C_A, C3_03440C_A, C3_04350C_A, SNU13, C3_04510W_A, C3_05280C_A, C3_05900W_A, C3_06160C_A, C3_06390W_A, C3_06760W_A,
C3_07050W_A, C3_07590W_A, C3_07600W_A, C4_00330C_A, C4_00740W_A, C4_00750C_A, C4_03730C_A, C4_03740W_A, C4_04500C_A, C4_04520W_A, C4_04720W_A, C4_05250W_A, C4_05330C_A, C4_05440C_A, C4_05850C_A, C4_05860W_A, C4_06950W_A, C4_06960W_A, C4_07010C_A, C5_00280C_A, C5_00310C_A, C5_01310W_A, C5_01960C_A, C5_02130W_A, C5_02990W_A,
C5_03290C_A, C5_03440W_A, C5_03460C_A, C5_03630C_A, C5_03710C_A, C5_03850W_A, C5_03920C_A, C5_04690C_A, C5_04720C_A, C5_04910W_A, C5_04990W_A, C6_00210W_A, C6_00660C_A, C6_01980C_A, C6_02230W_A, C6_02280W_A, C6_02380W_A, C6_03070C_A, C6_03540W_A, C7_01030C_A, C7_01440W_A, C7_02340C_A, C7_02370W_A, C7_03760W_A, C7_04140C_A,
CAM1, CAN2, CCC1, CDC46, CDC54, CGR1, CHA1, CHR1, CIC1, CKB2, CRD2, CR_00010C_A, CR_00460C_A, CR_01300W_A, CR_01410C_A, CR_01570W_A, CR_02100C_A, CR_02550C_A, CR_02620C_A, CR_02700W_A, CR_03180W_A, CR_03360W_A, CR_03480W_A, CR_03660C_A, CR_03940W_A,
CR_04110W_A, CR_04170W_A, CR_04240C_A, CR_04400W_A, CR_04750W_A, CR_04820W_A, CR_05460W_A, CR_06500C_A, CR_07030C_A, CR_07080W_A, CR_07640C_A, DBP6, CR_08080W_A, CR_08500W_A, CR_09040W_A, CR_09800C_A, CR_10130W_A, CR_10400W_A, CR_10470C_A, CR_10750C_A, CSI2, DAD3, DAO2, DEM1, DIM1,
DIP2, DIP5, ECM1, EFB1, ELF1, ENP1, ENP2, ERB1, FAD2, FAV2, FCA1, FET31, FGR46, FMA1, FTR2, GAR1, GCV2, GCV3, GDH3, GUA1, HAP41, HAS1, HBR1, HCA4, HIS3,
HIT1, HOL2, HPT1, IFR2, IMG2, IMH3, IMP2, JIP5, KAR4, KRR1, KTI11, KTI12, LEU4, LYS1, MAK16, MAK21, MCM2, MCM3, MEC3, MED1, MED11, MEP1, MGE1, MIS11, MNN4,
MRT4, NAN1, NCE103, NCS2, NEP1, NIP7, NMD3, NOC2, NOC4, NOG1, NOG2, NOP1, NOP10, NOP14, NOP15, NOP4, NOP5, NSA1, NSA2, PAM16, PGA15, PGA31, PGA32, PGA53, PGM2,
PHO87, PHR1, POP3, PPT2, PRN4, PRS1, PUT1, PWP2, QCR9, RAD16, RAD32, RBT4, RCE1, REI1, RHD2, RHD3, RLM1, RLP24, RPA12, RPA34, RPC19, RPF2, RPL7, RPO26, RRP15,
RRP42, RRP8, RRS1, SAM37, SAM4, SEN2, SER1, SER2, SHM2, SIK1, SKN1, SKO1, SMD2, SNO1, SNZ1, SOD1, SOD5, SOF1, SPB1, SSF1, TAR1, TIM21, TRM1, TRM12, TRM2,
TSR1, TSR2, URA2, UTP15, UTP18, UTP21, WBP1, YMC1, YTM1, ZUO1, ZWF1

Microarray analysis - WT vs TF Deletion (indirect evidence; PMID 16552442). Strain BWP17. Condition: Single colonies were inoculated into 3 ml of YPD and grown overnight at 30 °C. Each overnight culture was used to inoculate 200 ml of YPD to an OD600 of 0.1, which was then incubated at 30 °C with shaking for 2–3 doublings. Genes negatively regulated (11):
BMT1, C3_05290C_A, CMI1, FAV2, FET31, IHD1, INO1, MNN45, PGA45, RHD3, XYL2

Microarray analysis - WT vs TF Deletion (indirect evidence; PMID 22359502). Strain DAY185. Condition: Grown from overnight YPD cultures and inoculated into 50 ml Spider medium at OD 0.2 for 8 hours at 37°C with 220-rpm agitation. Transcription factor gene deletion. Genes negatively regulated (13):
ARO8, FAV2, FGR6-4, GPI2, GSC1, IFF8, MDR1, PGA26, PGA30, PGA33, PGA63, RCT1, SAP10

RT-PCR - wt vs TF mutant (indirect evidence; PMID 25182640). Strain SC5314. Condition: Control. Genes negatively regulated (1):
CDR2

RT-PCR - wt vs TF mutant (indirect evidence; PMID 25182640). Strain SC5314. Condition: YPD 30.C. Genes negatively regulated (2):
CDR2, MDR1

RT-PCR - wt vs TF mutant (indirect evidence; PMID 25182640). Strain SC5314. Condition: Fluconazole. Genes positively regulated (5):
CFL4, ERG26, FTR1, PGA13, PGA31

RT-PCR - wt vs TF mutant (indirect evidence; PMID 25182640). Strain SC5314. Condition: Control. Genes positively regulated (1):
ERG11

RT-PCR - wt vs TF mutant (indirect evidence; PMID 25182640). Strain SC5314. Condition: YPD 30.C. Genes positively regulated (1):
ERG11

RT-PCR - wt vs TF mutant (indirect evidence; PMID 28894103). Strain SC5314. Condition: YPD growth, 30.C + 125 ng/ml of caspofungin. Genes positively regulated (4):
ECM331, PGA13, WSC1, WSC2

RT-PCR - wt vs TF mutant (indirect evidence; PMID 28894103). Strain SN95. Condition: 125 ng/mL caspofungin. Genes positively regulated (6):
ECM331, MCM2, MCM3, PGA13, WSC1, WSC2

RT-PCR - wt vs TF mutant (indirect evidence; PMID 28894103). Strain SN95. Condition: Control, YPD, 30.C. Genes negatively regulated (1):
RLM1

RT-PCR - wt vs TF mutant (indirect evidence; PMID 28894103). Strain SC5314. Condition: YPD growth, 30.C + caspofungin. Genes positively regulated (2):
WSC1, WSC2

RT-PCR - wt vs TF mutant (indirect evidence; PMID 33168610). Strain SN250. Condition: YPD 30.C with 125 ng/ml of caspofungin for 2 h. Genes positively regulated (4):
ALS1, CR_00290W_A, ECM331, PGA13

RNA-seq - wt vs TF mutant (indirect evidence; PMID 33168610). Strain SN250. Condition: YPD 30.C with 250 ng/ml of caspofungin for 2 h. Genes negatively regulated (5):
C2_08400C_A, CR_08740W_A, OP4, tF(GAA)1, tI(UAU)1

RT-PCR - wt vs TF mutant (indirect evidence; PMID 33168610). Strain SN250. Condition: 250 ng/mL caspofungin for 2h at 30.C. Genes positively regulated (3):
CR_00290W_A, ECM331, PGA13

RNA-seq - wt vs TF mutant (indirect evidence; PMID 33168610). Strain SN250. Condition: YPD 30.C with 250 ng/ml of caspofungin for 2 h. Genes positively regulated (2):
tR(ACG)2, CR_01860W_A

RT-PCR – WT vs TF mutant (indirect evidence; PMID 34724181). Strain SC5314. Condition: YPD 30.C. Genes negatively regulated (3):
ALS3, ECE1, HWP1

RT-PCR - wt vs TF mutant (indirect evidence; PMID 34724181). Strain SC5314. Condition: YPD 30.C. Genes negatively regulated (3):
ALS3, ECE1, HWP1

RT-PCR – WT vs TF mutant (indirect evidence; PMID 34724181). Strain SC5314. Condition: YPD 30.C. Genes positively regulated (5):
ERG11, ERG2, ERG3, ERG5, ERG6

RT-PCR – WT vs TF mutant (indirect evidence; PMID 34724181). Strain SC5314. Condition: Hyphal growth (YPD + 10% serum at 37.C). Genes positively regulated (6):
ERG11, ERG2, ERG3, ERG5, ERG6, NRG1

RT-PCR - wt vs TF mutant (indirect evidence; PMID 34724181). Strain SC5314. Condition: YPD 30.C. Genes positively regulated (5):
ERG11, ERG2, ERG3, ERG5, ERG6

RT-PCR - wt vs TF mutant (indirect evidence; PMID 34724181). Strain SC5314. Condition: Hyphal growth (YPD + 10% serum at 37.C). Genes positively regulated (6):
ERG11, ERG2, ERG3, ERG5, ERG6, NRG1

Western blot - wt vs TF mutant (indirect evidence; PMID 34724181). Strain SC5314. Condition: YPD 30.C. Genes negatively regulated (1):
HWP1

Western blot - wt vs TF mutant (indirect evidence; PMID 34724181). Strain SC5314. Condition: Hyphal growth (YPD + 10% serum at 37.C). Genes positively regulated (1):
NRG1

RT-PCR - wt vs TF overexpression (indirect evidence; PMID 34724181). Strain SC5314. Condition: Hyphal growth (YPD + 10% serum at 37.C). Genes positively regulated (1):
NRG1

Microarray analysis - WT vs TF Deletion (indirect evidence; PMID 16552442). Strain BWP17. Condition: Single colonies were inoculated into 3 ml of YPD and grown overnight at 30 °C. Each overnight culture was used to inoculate 200 ml of YPD to an OD600 of 0.1, which was then incubated at 30 °C with shaking for 2–3 doublings. Genes positively regulated (39):
ALS1, BMT7, MNN47, C1_11270W_A, C1_11850W_A, C2_00750W_A, C2_08620W_A, C3_02790W_A, C4_02720C_A, C4_05810W_A, C5_04470C_A, C6_03370W_A, C7_01390W_A, C7_01940C_A, CAS5, CRH11, CR_00090C_A, CR_00290W_A, CR_03480W_A, CR_05750W_A, CR_06550C_A, CR_06570C_A, UBC7, DAG7, DDR48,
ECM331, HIS1, MNN1, MNN15, PGA13, PGA52, PGA6, PHR2, PMC1, PRE1, RCT1, RIB5, RTA4, SNZ1

Microarray analysis - WT vs TF Deletion (indirect evidence; PMID 22359502). Strain DAY185. Condition: Grown from overnight YPD cultures and inoculated into 50 ml Spider medium at OD 0.2 for 8 hours at 37°C with 220-rpm agitation. Transcription factor gene deletion. Genes positively regulated (75):
ACE2, ADH1, ADH5, ALS3, ASH1, C1_05160C_A, C1_08350C_A, C1_11320C_A, C1_11850W_A, CWP419, ZRT3, C5_03510C_A, C6_03370W_A, C7_01510W_A, CAP1, CDR1, CHT1, CPH2, CRH11, CRZ2, CR_01440C_A, CSA1, CSR1, DDR48, ECE1,
ECM33, EFG1, ERG1, ERG25, ERG3, FGR41, GAL1, GLK1, GNP1, HGT6, HSP104, HWP1, HYR1, IFE2, KIP4, PGA10, PGA13, PGA18, PGA23, PGA25, PGA34, PGA38, PGA48, PGA54, PGA57,
PGA62, PIR1, PLB3, PRA1, RBR1, RBT5, RHR2, SAP4, SAP5, SAP6, SAP9, SGA1, SOD5, SOD6, STF2, STP4, TEC1, TYE7, UCF1, UPC2, YAK1, ZFU2, ZRT101, ZRT2, ZSF1

Microarray analysis - wt vs TF mutant (indirect evidence; PMID 25182640). Strain SC5314. Condition: Fluconazole. Genes positively regulated (211):
AAF1, AAP1, ADO1, ALD6, ALK8, ALO1, ALS1, ARE2, ARX1, ATG15, ATO5, BMT9, C1_00160C_A, C1_00190C_A, C1_00510W_A, GAC1, C1_01210W_A, C1_01220C_A, C1_01840C_A, C1_02730W_A, C1_03120W_A, C1_03270W_A, C1_06620C_A, C1_06840C_A, C1_07160C_A,
C1_07980C_A, HNV1, C1_10510W_A, C1_10710C_A, C1_11320C_A, C1_11850W_A, C1_12700W_A, C1_13810W_A, HMA1, C2_00540W_A, C2_00640W_A, C2_00690W_A, C2_01630W_A, C2_05160C_A, C2_05770W_A, C2_05820W_A, C2_05830C_A, C2_07580W_A, C2_07720C_A, C2_08380C_A, C2_08580W_A, C2_08950W_A, C2_09280C_A, C2_09810C_A, ECS1,
MIG2, C3_02870C_A, C3_03000W_A, C3_03980C_A, C3_04350C_A, C3_05330C_A, C3_05450C_A, C3_07900C_A, C4_00080C_A, C4_00190W_A, C4_01290W_A, C4_01860C_A, C4_01960C_A, C4_02210W_A, C4_02860W_A, C4_03000C_A, C4_03200C_A, C4_04360W_A, C4_05440C_A, C4_05900C_A, C4_06740C_A, C5_00230C_A, C5_00390C_A, C5_01300C_A, C5_01490C_A,
C5_02520W_A, C5_02680W_A, C5_03650C_A, C5_03770C_A, C5_04260W_A, C5_05200C_A, C5_05210W_A, C5_05510C_A, CMI1, C6_02680W_A, C6_03260W_A, C6_03370W_A, C6_04510C_A, C7_00630C_A, C7_00760C_A, C7_01030C_A, C7_01230C_A, C7_01940C_A, C7_02280W_A, C7_03580C_A, CAG1, CAN2, CAS5, CBF1, CDG1,
CDR2, CDR3, CFL2, CFL4, CIRT4B, CRG1, CR_01090W_A, CR_01220W_A, CR_02780W_A, CR_02800C_A, CR_03120W_A, CR_03250C_A, CR_03260W_A, CR_03590C_A, CR_03730C_A, CR_04170W_A, CR_04490C_A, CR_06290C_A, HRD1, CR_07480W_A, CR_09190C_A, CR_09750C_A, CR_09930W_A, CSP1, CTA4,
CTF18, CTN1, DAL1, DUG3, ECM21, ECM3, ERG26, ERO1, FDH1, FET34, FMA1, FRE10, FRE9, FTR1, GAP2, GCA1, GLG2, GRE3, HAK1, HAS1, HEM14, HGT12, HGT13, HGT17, HIP1,
HNM4, HOL4, HXT5, IFA14, IML2, KAR4, LIG4, MDJ2, MIG1, MPP10, MRV1, NOG1, NOP13, OPT4, ORM1, PCK1, PCL7, PDC12, PET100, PEX4, PEX5, PGA13, PGA15, PGA17, PGA31,
PGA49, PLB3, POT1-2, PRB1, PRM1, PTP2, RAS2, RBT4, RCA1, RIB4, RPA135, RRN3, RTA4, SAP4, SAP5, SAP6, SDA1, SEC2, SFH5, SOD3, SOD5, SOD6, SRT1, SSU1, TGL99,
TIM22, UGA33, UTP20, VPS28, VPS36, WOR3, YHB1, YME1, YPS7, YTH1, YTM1

Microarray analysis - wt vs TF mutant (indirect evidence; PMID 25182640). Strain SC5314. Condition: Fluconazole. Genes negatively regulated (240):
AAT22, ADE1, ADE13, ADE8, ALP1, ALS5, AOX1, APE3, APM1, ARO10, ARO3, ASF1, ASH2, ASR2, ATS1, BMT1, BMT4, BOI2, BUD16, BUR2, C1_00880W_A, C1_02310C_A, C1_02470W_A, C1_03240W_A, C1_03410W_A,
C1_03430W_A, C1_03460C_A, C1_04150C_A, C1_07810C_A, C1_07860W_A, C1_08530W_A, C1_08890C_A, C1_08900W_A, C1_09350W_A, C1_10110W_A, C1_10200C_A, C1_10440W_A, C1_10500W_A, C1_11430W_A, C1_11530C_A, C1_11610C_A, C1_14320C_A, RSC4, C2_00840W_A, C2_01060C_A, C2_01420C_A, C2_02660W_A, C2_04340C_A, C2_06320W_A, C2_06520C_A,
C2_06760C_A, C2_06920C_A, C2_07440C_A, C2_07690W_A, C2_09100C_A, C2_09420W_A, MET32, C2_10860C_A, C3_01520C_A, C3_01620W_A, C3_03380W_A, C3_03680W_A, C3_05380W_A, C3_05900W_A, C3_05940C_A, C3_06420C_A, IML3, C3_07140C_A, C3_07400W_A, C3_07540C_A, C3_07820W_A, C4_00230W_A, C4_00380W_A, C4_00800W_A, C4_01230C_A,
C4_02400C_A, C4_03050C_A, C4_03580W_A, C4_03700W_A, C4_04720W_A, C4_05730W_A, C4_06370C_A, C4_06620C_A, C4_06680C_A, C4_07140W_A, C5_00620W_A, C5_01020C_A, C5_01110W_A, C5_01220W_A, C5_01470C_A, C5_01530C_A, C5_02780W_A, C5_03410C_A, C5_03670C_A, C5_04120C_A, C5_04140W_A, C5_04290C_A, C5_04310W_A, C5_04860C_A, C6_00240C_A,
C6_00770C_A, C6_00940C_A, C6_01560W_A, C6_01960W_A, C6_02280W_A, C6_02330W_A, C6_04140C_A, C6_04190C_A, C7_00240W_A, C7_00250C_A, C7_01490W_A, C7_03590C_A, C7_04240C_A, CCC1, CDC14, CDC42, CDC46, CDC5, CDC54, CDC6, CLG1, GPI15, CR_01490C_A, CR_01600C_A, CR_03470W_A,
CR_04560C_A, CR_04760C_A, CR_05640C_A, CR_05770W_A, CR_05840W_A, SPC97, FUN30, CR_08330W_A, CR_08470W_A, CR_09070C_A, CR_09140C_A, CR_09490W_A, CR_09810W_A, CR_09830W_A, CR_10390W_A, DAL81, DCC1, DCG1, DLD1, DPB2, DUR32, DUT1, EDC3, FCY23, FGR29,
FMP45, GAP4, GCV1, GCV2, GPA2, GST2, HAL22, HAP5, HIS1, HIS5, HIS7, HSP12, HSP30, HSP31, IDP1, IFE1, IFR2, IML1, KAR5, KCH1, LAP4, LEU4, MCM1, MCM3, MEA1,
MET14, MET16, MET2, MNN13, MNN26, MPS1, NAM7, NCB2, NIT2, NRM1, NRP1, NUP, OGG1, OPT1, OPT7, PDR17, PGA26, PGA32, PGA53, PHO4, PLB1, PRN4, PRO2, RAC1, RAD53,
RFC3, RCH1, RFA2, RHO3, RIB5, RIM2, SAM4, SAM50, SAP7, SAS2, SER1, SIM1, SKN2, SLD5, SPC34, SPC98, SPE2, SPO7, SRD1, STI1, SUL2, TAF60, THI13, TPO4, TRA1,
TRP4, TRP5, TRP99, TUB4, UBA2, UGA1, USO5, VPS70, WOR2, YBP1, YDC1, YMC2, YOX1, YWP1, ZCF3

RNA Polymerase II ChIP-seq - WT vs TF mutant (indirect evidence; PMID 28894103). Strain SN95. Condition: 125 ng/mL caspofungin. Genes positively regulated (263):
AAF1, ADH1, ADH2, ADH5, ALS1, ALS3, ARE2, ASR3, AXL2, BMT4, BMT6, BRG1, BUD14, C1_00020C_A, C1_00030C_A, C1_00270W_A, GAC1, C1_01710W_A, C1_02370C_A, C1_02380C_A, C1_03460C_A, IFD1, C1_04470C_A, C1_04590W_A, C1_05200C_A,
C1_08350C_A, MNN47, C1_09610W_A, C1_09650W_A, C1_11080W_A, C1_11250W_A, C1_11260C_A, C1_11270W_A, C1_11720W_A, C1_11730W_A, CWP419, SMF13, C2_00090W_A, C2_01750C_A, ERI1, C2_02910W_A, C2_02920W_A, C2_06320W_A, CIS302, C2_06570C_A, C2_07420W_A, C2_07760W_A, C2_07770C_A, C2_08100W_A, C2_08950W_A,
C2_08960C_A, C2_10160W_A, C3_00010C_A, C3_00030C_A, YSY6, C3_06860C_A, IML3, C3_07540C_A, C4_00070C_A, C4_00080C_A, C4_00840W_A, C4_00860C_A, C4_02720C_A, C4_03080W_A, C4_03370C_A, C4_03960W_A, C4_03990C_A, C4_04190C_A, C4_04200C_A, C4_04560C_A, C4_05730W_A, C4_05810W_A, C4_05900C_A, NUM11, C4_07200C_A,
C4_07260W_A, C5_00380W_A, C5_00390C_A, C5_03950W_A, C5_04150C_A, C5_05060C_A, C5_05440C_A, C5_05460C_A, C6_00290W_A, C6_00800C_A, C6_02190C_A, C6_02210W_A, C6_02330W_A, C6_02480W_A, C6_02490C_A, C6_03260W_A, C6_03990C_A, C6_04420W_A, C6_04650W_A, C7_00120W_A, C7_00350C_A, C7_00420C_A, C7_00430W_A, C7_01100C_A, C7_01390W_A,
C7_01940C_A, CAR1, CAR2, CAS5, CCN1, CDC11, CDC19, CHT1, CHT3, CLB4, CPH2, CRH11, CRZ2, CR_00290W_A, CR_00350W_A, CR_01440C_A, CR_02300C_A, CR_03470W_A, CR_06380C_A, CR_06550C_A, CR_07160C_A, CR_07480W_A, CR_07850W_A, CR_09460C_A, CR_09530C_A,
CSH1, CSP37, CTM1, CTR1, CZF1, DAG7, DAK2, DDR48, DES1, DFI1, DPM1, DPP2, ECM331, EFG1, ENO1, ERO1, EXO1, FBA1, FCR1, FGR41, FGR6-1, FGR6-10, FGR6-3, FGR6-4, FLC1,
GAC2, GIN4, GIT1, GIT3, GLK1, GPH1, GPM1, GPM2, GRP2, GSC1, GSY1, HAC1, HCM1, HEM13, HGT7, HHF1, HHF22, HHT21, HOS3, HSL1, HSP12, HSP70, HXK2, KAR2, KIS1,
KRE1, KRE9, LTE1, MAF1, MCD1, MIG1, MNN1, MNN15, MSH6, MUM2, NDT80, NRG1, PCL1, PCL2, PDC11, PFK1, PFK2, PGA13, PGA23, PGA38, PGA52, PGA54, PGA6, PGA62, PGI1,
PGK1, PHO112, PHO113, PHO84, PHO89, PHR2, PLB3, PMI1, PMT1, PMT2, PMT4, PNG2, POL93, PRC2, PST3, QDR1, RBE1, RCT1, RFC52, RHR2, RIM15, RIM8, RNR22, ROA1, RTA2,
RTA3, RTA4, SCS7, SCW11, SEC18, SEC23, SEC24, SEC61, SHA3, SMF12, SOD3, SRB1, STF2, STP4, SUN41, SUR2, SWE1, TDH3, TIM12, TOS1, TPI1, TRY6, TYE7, UTR2, VTC4,
WSC1, WSC2, WSC4, YHB1, YOX1, YVC1, ZDS1, C1_13150W_A, C1_00010W_A, C2_04910W_A, C3_00020W_A, C3_00040W_A, C3_07980C_A

RNA Polymerase II ChIP-seq - WT vs TF mutant (indirect evidence; PMID 28894103). Strain SN95. Condition: Control, YPD, 30.C. Genes negatively regulated (329):
AAT1, ACO1, ACO2, ADE1, ADE13, ADE17, ADE2, ADE4, ADE5,7, ADE6, ADE8, AIP2, AKR1, ALI1, ALS1, ANT1, ARC18, ARC40, ARO2, ARO3, ARO4, ASN1, ATF1, ATP18, ATS1,
BAT21, BAT22, BMT7, BUD21, BUL1, C1_00700W_A, C1_02450C_A, C1_03620C_A, C1_03790C_A, C1_04430C_A, C1_04440W_A, C1_04460C_A, C1_05100W_A, C1_05180C_A, C1_05190C_A, C1_05740C_A, QCR10, C1_06910C_A, C1_07160C_A, C1_07610C_A, C1_07630W_A, C1_07920W_A, C1_08040W_A, C1_08350C_A, C1_08820C_A,
C1_09300C_A, C1_09500W_A, C1_10140C_A, C1_11000C_A, C1_11050W_A, C1_12040W_A, C1_12400C_A, C1_12680W_A, C1_12720C_A, C1_12910W_A, C1_12920C_A, C1_13180W_A, C1_13330C_A, C1_13690C_A, C1_14090W_A, C1_14320C_A, C2_00400C_A, C2_00600C_A, C2_00630C_A, C2_01040W_A, C2_01140C_A, C2_01260W_A, C2_02310W_A, C2_02700C_A, C2_03950W_A,
C2_03970W_A, C2_04400W_A, C2_04450W_A, C2_05160C_A, C2_05300C_A, C2_05480C_A, C2_05490W_A, C2_05750W_A, C2_07000W_A, C2_07540W_A, C2_07550W_A, C2_08850C_A, C2_09070C_A, C2_09500W_A, C2_09600C_A, C2_09660W_A, C2_09830C_A, C2_10160W_A, C2_10810W_A, C3_00840C_A, C3_01610W_A, C3_01680C_A, C3_02040C_A, C3_02190C_A, C3_02340W_A,
C3_02850C_A, QCR6, C3_04350C_A, SNU13, C3_04510W_A, C3_05900W_A, C3_06160C_A, C3_06390W_A, C3_06760W_A, C3_06950W_A, C3_07590W_A, C4_00750C_A, C4_00880W_A, C4_03730C_A, C4_04500C_A, C4_04720W_A, C4_05330C_A, C4_05440C_A, C4_05650W_A, C4_05830W_A, C4_05850C_A, C4_06850C_A, C4_07010C_A, C4_07160W_A, C5_01040W_A,
C5_01190W_A, C5_01200W_A, C5_01430C_A, C5_01960C_A, C5_02190C_A, C5_03460C_A, C5_03510C_A, C5_03630C_A, C5_03710C_A, C5_03850W_A, C5_04990W_A, COR1, C5_05240C_A, C6_00210W_A, C6_02090C_A, C6_02230W_A, C6_02380W_A, C6_02800W_A, C6_02880W_A, C6_03070C_A, C6_04240W_A, C6_04450W_A, C7_01010W_A, C7_01210C_A, C7_01440W_A,
C7_03730C_A, C7_03880C_A, CAM1, CHA1, CHR1, CHT2, CIT1, COX5, COX6, CPR6, CRD2, CR_00010C_A, CR_00490W_A, CR_01300W_A, CR_02270C_A, CR_02620C_A, CR_02700W_A, CR_03180W_A, CR_03360W_A, CR_03660C_A, CR_03760W_A, CR_03780C_A, CR_04150W_A, CR_04170W_A, CR_04750W_A,
CR_05330W_A, CR_05360C_A, CR_05460W_A, ICE2, CR_07030C_A, CR_07080W_A, CR_07170W_A, CR_07700W_A, CR_08080W_A, CR_08500W_A, CR_08830W_A, SLP3, CR_09040W_A, CR_10130W_A, CR_10140W_A, CR_10280W_A, CR_10410C_A, CR_10470C_A, CSM1, SMD1, CUP9, CYT1, DAD3, DEM1, DIP5,
ECM15, EFB1, FAD3, FESUR1, FGR46, FMA1, FTR2, FUM12, GAP6, GCV1, GCV2, GCV3, GDH3, GPX2, GUA1, GYP5, HAM1, HAP41, HAS1, HBR1, HBR3, HCA4, HIS3, HIS7, HMX1,
HNM4, HOL2, HOM2, HPT1, HSP90, IDH1, ILV2, ILV3, IMH3, KAR4, KTI12, LAB5, LEU4, LSM6, LYS12, LYS22, MAK16, MAM33, MCI4, MEC3, MED1, MEP1, MGE1, MGM101, MIS11,
MIS12, MMD1, MRT4, MXR1, NAR1, NDH51, NEP1, NHP2, NIP7, NMD3, NOC2, NOG2, NOP4, NOP5, NUO2, OGG1, PAM16, PGA44, PGA45, PGA57, PHO87, PHR1, POP3, PPT2, PRO2,
PRR2, PRS1, PTC8, PTP3, QCR9, RAD16, RAD32, RAD6, REI1, REX2, RHD2, RIP1, RLM1, RPA34, RPF1, RPF2, RPL28, RPP2A, SAM4, SDH12, SDH2, SEN2, SEO1, SER1, SER2,
SER33, SHM2, SIK1, SNO1, SNZ1, SSA2, STE50, TIM9, TPO3, TRM1, TRM12, TRM2, TRP3, TSR1, URA2, URA5, UTP5, VPS33, WBP1, YKE2, YMC1, YNK1, YTM1, ZWF1, C1_13210C_A,
C1_12460C_A, C5_01790C_A, C7_03900W_A, C6_01260W_A

RNA Polymerase II ChIP-seq - WT vs TF mutant (indirect evidence; PMID 28894103). Strain SN95. Condition: 125 ng/mL caspofungin. Genes negatively regulated (341):
AAT1, ADE1, ADE13, ADE17, ADE2, ADE4, ADE5,7, ADE6, ADE8, AIP2, ALD5, ARC40, ARO3, ARX1, ASN1, BAT22, BMS1, C1_00370W_A, C1_00700W_A, C1_01950C_A, C1_02090C_A, C1_02450C_A, C1_02650W_A, C1_02770W_A, C1_03620C_A,
C1_03790C_A, C1_03830C_A, C1_04360C_A, C1_05180C_A, C1_05220C_A, QCR10, C1_06540C_A, C1_06640C_A, C1_06840C_A, C1_06870C_A, C1_06910C_A, C1_07060C_A, C1_07160C_A, C1_07560W_A, C1_07630W_A, C1_07790C_A, C1_07960W_A, C1_08820C_A, C1_09020W_A, C1_09500W_A, C1_10250C_A, C1_10620W_A, C1_11000C_A, C1_11410C_A, C1_11760C_A,
C1_12280C_A, C1_12400C_A, C1_12800W_A, C1_12910W_A, C1_13810W_A, C1_14160W_A, C2_01060C_A, C2_01260W_A, RPN9, C2_01570W_A, C2_01720C_A, C2_02300W_A, C2_02310W_A, C2_02540W_A, C2_02700C_A, C2_03210W_A, C2_03950W_A, C2_04080W_A, C2_04450W_A, C2_05160C_A, C2_05400W_A, C2_05750W_A, C2_05840W_A, C2_06660W_A, C2_06790W_A,
C2_06850W_A, C2_08840W_A, C2_08850C_A, C2_09420W_A, C2_09660W_A, C2_09830C_A, C2_10790C_A, C2_10810W_A, C3_01430W_A, C3_01440C_A, C3_01560W_A, C3_01680C_A, C3_02200W_A, C3_02350W_A, C3_02840W_A, C3_02850C_A, C3_03440C_A, C3_04350C_A, SNU13, C3_04510W_A, C3_05280C_A, C3_05900W_A, C3_06160C_A, C3_06390W_A, C3_06760W_A,
C3_07050W_A, C3_07590W_A, C3_07600W_A, C4_00330C_A, C4_00740W_A, C4_00750C_A, C4_03730C_A, C4_03740W_A, C4_04500C_A, C4_04520W_A, C4_04720W_A, C4_05250W_A, C4_05330C_A, C4_05440C_A, C4_05850C_A, C4_05860W_A, C4_06950W_A, C4_06960W_A, C4_07010C_A, C5_00280C_A, C5_00310C_A, C5_01310W_A, C5_01960C_A, C5_02130W_A, C5_02990W_A,
C5_03290C_A, C5_03440W_A, C5_03460C_A, C5_03630C_A, C5_03710C_A, C5_03850W_A, C5_03920C_A, C5_04690C_A, C5_04720C_A, C5_04910W_A, C5_04990W_A, C6_00210W_A, C6_00660C_A, C6_01980C_A, C6_02230W_A, C6_02280W_A, C6_02380W_A, C6_03070C_A, C6_03540W_A, C7_01030C_A, C7_01440W_A, C7_02340C_A, C7_02370W_A, C7_03760W_A, C7_04140C_A,
CAM1, CAN2, CCC1, CDC46, CDC54, CGR1, CHA1, CHR1, CIC1, CKB2, CRD2, CR_00010C_A, CR_00460C_A, CR_01300W_A, CR_01410C_A, CR_01570W_A, CR_02100C_A, CR_02550C_A, CR_02620C_A, CR_02700W_A, CR_03180W_A, CR_03360W_A, CR_03480W_A, CR_03660C_A, CR_03940W_A,
CR_04110W_A, CR_04170W_A, CR_04240C_A, CR_04400W_A, CR_04750W_A, CR_04820W_A, CR_05460W_A, CR_06500C_A, CR_07030C_A, CR_07080W_A, CR_07640C_A, DBP6, CR_08080W_A, CR_08500W_A, CR_09040W_A, CR_09800C_A, CR_10130W_A, CR_10400W_A, CR_10470C_A, CR_10750C_A, CSI2, DAD3, DAO2, DEM1, DIM1,
DIP2, DIP5, ECM1, EFB1, ELF1, ENP1, ENP2, ERB1, FAD2, FAV2, FCA1, FET31, FGR46, FMA1, FTR2, GAR1, GCV2, GCV3, GDH3, GUA1, HAP41, HAS1, HBR1, HCA4, HIS3,
HIT1, HOL2, HPT1, IFR2, IMG2, IMH3, IMP2, JIP5, KAR4, KRR1, KTI11, KTI12, LEU4, LYS1, MAK16, MAK21, MCM2, MCM3, MEC3, MED1, MED11, MEP1, MGE1, MIS11, MNN4,
MRT4, NAN1, NCE103, NCS2, NEP1, NIP7, NMD3, NOC2, NOC4, NOG1, NOG2, NOP1, NOP10, NOP14, NOP15, NOP4, NOP5, NSA1, NSA2, PAM16, PGA15, PGA31, PGA32, PGA53, PGM2,
PHO87, PHR1, POP3, PPT2, PRN4, PRS1, PUT1, PWP2, QCR9, RAD16, RAD32, RBT4, RCE1, REI1, RHD2, RHD3, RLM1, RLP24, RPA12, RPA34, RPC19, RPF2, RPL7, RPO26, RRP15,
RRP42, RRP8, RRS1, SAM37, SAM4, SEN2, SER1, SER2, SHM2, SIK1, SKN1, SKO1, SMD2, SNO1, SNZ1, SOD1, SOD5, SOF1, SPB1, SSF1, TAR1, TIM21, TRM1, TRM12, TRM2,
TSR1, TSR2, URA2, UTP15, UTP18, UTP21, WBP1, YMC1, YTM1, ZUO1, ZWF1, C1_13210C_A, C2_00670C_A, C3_03940C_A, CR_05040W_A, C6_02080W_A

RNA Polymerase II ChIP-seq - WT vs TF mutant (indirect evidence; PMID 28894103). Strain SN95. Condition: Control, YPD, 30.C. Genes positively regulated (274):
ACE2, ACS1, ADAEC, ADH1, ADH2, AHP1, ALD5, ALS3, ALS9, AMN1, ARA1, ASH1, ASM3, ASR2, ASR3, ATC1, ATO2, AYR2, BCY1, BMT4, C1_00020C_A, C1_00030C_A, C1_00270W_A, C1_00310W_A, GAC1,
C1_01300W_A, C1_01360C_A, C1_01910W_A, C1_02370C_A, PMP5, C1_03460C_A, C1_04470C_A, C1_04590W_A, C1_07440W_A, C1_08530W_A, C1_08610C_A, C1_09610W_A, C1_10360C_A, GPC1, C1_11200W_A, C1_11270W_A, C1_11510C_A, C1_11670W_A, YSF3, CWP419, C1_14060W_A, C2_01750C_A, C2_02390W_A, C2_02410W_A, C2_02650C_A,
C2_02800W_A, C2_03260W_A, C2_06570C_A, SKY2, C2_07140W_A, C2_07440C_A, C2_07760W_A, C2_08100W_A, C2_09630C_A, C2_09820W_A, C2_09910C_A, C3_00010C_A, C3_00030C_A, C3_00170C_A, C3_01540W_A, PMP3, C3_03230C_A, C3_03410C_A, C3_03680W_A, C3_05290C_A, C3_06140W_A, C3_06280W_A, C3_07540C_A, C3_07820W_A, C4_00530C_A,
C4_02420C_A, C4_03080W_A, C4_03370C_A, C4_03950C_A, C4_03960W_A, C4_05590W_A, SEG1, C4_05730W_A, C4_05900C_A, C4_07260W_A, C5_02110W_A, C5_03470C_A, C5_03560W_A, C5_03950W_A, C5_04470C_A, C5_05060C_A, C6_00290W_A, C6_00800C_A, C6_00940C_A, C6_02030C_A, C6_02210W_A, C6_02420W_A, C6_02490C_A, PHO80, C6_04480C_A,
C6_04650W_A, C7_00430W_A, C7_02600C_A, C7_03260C_A, C7_03830C_A, C7_04090C_A, CAR1, CAR2, CAT1, CAT2, CCN1, CDC19, CDR1, CDR4, CHT3, CMK1, CR_00160C_A, CR_00910W_A, CR_01280C_A, CR_03020C_A, CR_03470W_A, CR_03620C_A, CR_04820W_A, CR_05210W_A, CR_06140W_A,
